A biosynthetic gene cluster
Organism: Fusarium sporotrichioides (NCBI taxon 5514)
Biosynthetic class: terpene
Locus: AF359360.3
Annotation: completeness unknown, quality questionable.

Genes, in cluster order
- OrfF (AAO27746.2): putative methyltransferase
- OrfE (AAO27747.1): unknown
- OrfD (AAO27748.1): unknown
- OrfC (AAO27749.1): glucosidase
- OrfB (AAO27750.1): esterase
- OrfG (AAO27751.1): monooxygenase
- TRI8 (AAK33077.1): Tri8
- TRI7 (AAK33076.1): Tri7
- TRI3 (AAK33072.1): 15-O-acetyltransferase
- TRI4 (AAK33073.1): cytochrome P450. predicted role: biosynthetic, additional; domains p450
- TRI6 (AAK33075.1): positive regulatory protein
- TRI5 (AAK33074.1): trichodiene synthase. predicted role: biosynthetic; domains trichodiene_synth
- TRI10 (AAK33069.1): putative trichothecene biosynthetic gene
- TRI9 (AAK33078.1): TRI9
- TRI11 (AAK33070.1): trichothecene C-15 hydroxylase. predicted role: biosynthetic, additional; domains p450
- TRI12 (AAK33071.1): trichothecene efflux pump. predicted role: transport
- TRI13 (AAN40834.1): cytochrome P450. predicted role: biosynthetic, additional; domains p450
- TRI14 (AAN40835.1): unknown
- OrfG_rename1 (AAO27752.1): deacetylase. predicted role: biosynthetic, additional
- OrfH (AAO27753.1): unknown
- OrfI (AAO27754.1): dehydrogenase. predicted role: biosynthetic, additional
- OrfJ (AAO27755.1): reductase. predicted role: other
- OrfK (AAO27756.1): monooxygenase. predicted role: biosynthetic, additional; domains p450
- OrfL (AAO27757.1): catalase

References: PMID 11976083, PMID 19330088, PMID 11425709, PMID 12080147, PMID 12650935, doi:10.1128/aem.61.5.1923-1930.1995

This cluster makes T-2 toxin (MIBiG BGC0001278).

Compounds
- T-2 toxin: also called T2 toxin, T-2; C24H34O9, 466.2203 Da; class Sesquiterpenoid; SMILES CC(=O)OC[C@]12C[C@H](OC(=O)CC(C)C)C(C)=C[C@H]1O[C@@H]1[C@H](O)[C@@H](OC(C)=O)[C@@]2(C)[C@]12CO2; structure evidence: Mass spectrometry [doi:10.1128/aem.61.5.1923-1930.1995]; database ids chembl:CHEMBL152423, pubchem:5284461, chemspider:4447526